Text mining of the figure suggests these Homo sapiens genes: MAPK14, MAPK11, MAPK13, MAPK12

Caption: 2MeOE2 -mediated pro-apoptotic actions involve the catalytic activation of PKCδ by cellular caspases. The catalytic fragment of PKCδ is responsible for the apoptotic histone modifications in the nucleus and activates p38 MAPK pathway in the cytosol, which induces more activation of caspases that consequently cleave and activate more PKCδ. Therefore this cycle accelerates and amplifies the 2MeOE2-mediated apoptotic signal.
Paper: The pro-apoptotic actions of 2-methoxyestradiol against ovarian cancer involve catalytic activation of PKCδ signaling. Purab Pal, et al. Oncotarget. 2020 Oct 6;11(40):3646-3659. PMC7546757, F7
Pathway figure: Pro-apoptotic actions of 2-methoxyestradiol against ovarian cancer involve catalytic activation of PKCD signaling
